Pathway figure: Expression of AFP and STAT3 Is Involved in Arsenic Trioxide-Induced Apoptosis and Inhibition of Proliferation in AFP-Producing Gastric Cancer Cells
Paper: Expression of AFP and STAT3 Is Involved in Arsenic Trioxide-Induced Apoptosis and Inhibition of Proliferation in AFP-Producing Gastric Cancer Cells. Yanfei Jia, et al. PLoS One. 2013;8(1):e54774. PMC3559880, F7
Automatic matches of the figure's words to Homo sapiens gene names (unchecked): CASP3, CASP1, CASP14, CASP12, CASP10, CASP4, ZFHX3, CASP9, STAT3, CASP2, AFP, CASP6, CASP8, CASP5, CASP7

Caption: Inactivation of the ATBF1 gene in AFPGC, through mutation or reduced expression, may allow AFPGC cells to produce AFP protein and overexpress STAT3, which contributes to aggressive behavior and poor prognosis of AFPGC. As2O3 can inhibit AFPGC cell growth and induce cell apoptosis. The underlying mechanisms may involve downregulation of AFP and STAT3 expression and STAT3 downregulating the expression of anti-apoptotic Bcl-2 and upregulating that of the tumor suppressor Bax. Furthermore, AFP can dimerize with other proteins such as nuclear receptors, transcription factors and caspases, all of which can promote growth of tumor cells. AFP may dimerize with the transcription factor STAT3 to promote AFPGC growth. Therefore, AFP may interact with STAT3 in the signal pathway for chemotherapeutic efficiency of agents on AFPGC.
